Reactions and enzymes of one metabolic pathway
- ditrans,polycis-polyprenyl diphosphate synthase [(2E,6E)-farnesyl diphosphate specific] (EC 2.5.1.87) [Homo sapiens DHDDS, NUS1; Mus musculus Dhdds, Nus1; Saccharomyces cerevisiae S288C RER2, SRT1, NUS1; Arabidopsis thaliana DPS]; all-trans-decaprenyl-diphosphate synthase (EC 2.5.1.91) [Homo sapiens PDSS2, PDSS1; Mus musculus Pdss2, Pdss1]: (2E,6E)-farnesyl diphosphate + 7 isopentenyl diphosphate = 7 diphosphate + all-trans-decaprenyl diphosphate
   note: 7-step reaction   see R02061+R07475+R05613+R05612+R05611+R07267+R08747; natural substrates
   ids: KEGG R09249; MetaCyc RXN-21509,RXN-9106; BRENDA BR49323
Gene names in square brackets are Swiss-Prot proteins with that EC number.

Pathway: all-trans-decaprenyl diphosphate biosynthesis (MetaCyc pathway; reactions matched in BKMS-react)